EC 1.1.1.31, 3-hydroxyisobutyrate dehydrogenase (SABIO-RK enzyme)
Other names: 3-hydroxy-2-methylpropanoate:NAD+ oxidoreductase; beta-hydroxyisobutyrate dehydrogenase
Class: Oxidoreductases > Acting on the CH-OH group of donors > With NAD(+) or NADP(+) as acceptor

Reactions measured:
- NAD+ + 3-Hydroxy-2-methylpropanoate <-> NADH + H+ + 2-Methyl-3-oxopropanoate
- NAD+ + (S)-3-Hydroxyisobutyrate <-> NADH + H+ + (S)-Methylmalonate semialdehyde